# QIN_4HPT/DRY_DN

Organism: Arabidopsis thaliana
Source: PlantGSEA

Down-regulated in 4hPT v Dry (Table S12 PubmedID:19714218)

For successful reproduction in flowering plants, a single-celled pollen tube must rapidly extend through female pistil tissue, locate female gametes, and deliver sperm. Pollen tubes undergo a dramatic transformation while growing in the pistil; they grow faster compared to tubes grown in vitro and become competent to perceive and respond to navigation cues secreted by the pistil. The genes expressed by pollen tubes in response to growth in the pistil have not been characterized. We used a surgical procedure to obtain large quantities of uncontaminated pollen tubes that grew through the pistil and defined their transcriptome by microarray analysis. Importantly, we identify a set of genes that are specifically expressed in pollen tubes in response to their growth in the pistil and are not expressed during other stages of pollen or plant development. We analyzed mutants in 33 pollen tube¨Cexpressed genes using a sensitive series of pollen function assays and demonstrate that seven of these genes are critical for pollen tube growth; two specifically disrupt growth in the pistil. By identifying pollen tube genes induced by the pistil and describing a mutant analysis scheme to understand their function, we lay the founDation for functional genomic analysis of pollen¨Cpistil interactions

Genes (11):
- AT1G13930 (oleosin-B3-like protein)
- AT1G55260 (Bifunctional inhibitor/lipid-transfer protein/seed storage 2S albumin superfamily protein)
- AT5G45950 (GDSL-like Lipase/Acylhydrolase superfamily protein)
- COR47 (cold-regulated 47)
- LP1 (lipid transfer protein 1)
- LTP3 (lipid transfer protein 3)
- MLP168 (MLP-like protein 168)
- NIT2 (nitrilase 2)
- RD20 (Caleosin-related family protein)
- RD21A (Granulin repeat cysteine protease family protein)
- VSP1 (vegetative storage protein 1)

Authors: Liming Lai and Xijin Ge
Collection: Literature
